tropomyosin, fungi type
KEGG ortholog K17945
Symbol: TPM1_2

[Pathways]
- Motor proteins (map04814)

[Functional classification]
- KEGG Orthology (KO) > Brite Hierarchies > Protein families: genetic information processing > Membrane trafficking
- KEGG Orthology (KO) > Brite Hierarchies > Protein families: genetic information processing > Mitochondrial biogenesis
- KEGG Orthology (KO) > Brite Hierarchies > Protein families: signaling and cellular processes > Cytoskeleton proteins
- Membrane trafficking > Exocytosis > Tethering complex > Exocyst complex assembly proteins
- Mitochondrial biogenesis > Mitochondrial quality control factors > Mitochondrial dynamics > Actin cytoskeleton organization
- Cytoskeleton proteins > Eukaryotic cytoskeleton proteins > Actin filaments / Microfilaments > Actin-binding proteins > Tropomyosins

[Genes in model organisms]
- Saccharomyces cerevisiae (budding yeast): TPM2, TPM1
- Schizosaccharomyces pombe (fission yeast): cdc8

[Cross-references]
- GO: 0003786

[References]
- Singer JM and Shaw JM. Mdm20 protein functions with Nat3 protein to acetylate Tpm1 protein and regulate tropomyosin-actin interactions in budding yeast. Proc Natl Acad Sci U S A 100:7644-9 (2003) doi:10.1073/pnas.1232343100
- Drees B et al. Tropomyosin is essential in yeast, yet the TPM1 and TPM2 products perform distinct functions. J Cell Biol 128:383-92 (1995) PMID:7844152
